Reaction: 2-dehydro-3-deoxy-D-fuconate + H2O = D-fuconate
Mass and charge balanced.
Compounds:
- 2-dehydro-3-deoxy-D-fuconate (MNXM1371575; chebi:58378), C6H9O5, charge -1, SMILES C[C@@H](O)[C@H](O)CC(=O)C(=O)[O-]
- H2O (WATER; mnx:WATER), H2O, charge 0, SMILES [H]O[H]
- D-fuconate (MNXM736562; chebi:35372), C6H11O6, charge -1, SMILES C[C@@H](O)[C@H](O)[C@H](O)[C@@H](O)C(=O)[O-]

The same reaction in each source database:
- KEGG: D-Fuconate <=> 2-Dehydro-3-deoxy-D-fuconate + H2O
- Rhea: D-fuconate = 2-dehydro-3-deoxy-D-fuconate + H2O
- ModelSEED: D-Fuconate = H2O + 2-Dehydro-3-deoxy-D-fuconate
- ModelSEED: L-Fuconate = H2O + 2-Dehydro-3-deoxy-D-fuconate

Names: D-fuconate hydro-lyase; D-Fuconate hydro-lyase; R03671; D-fuconate dehydratase; D-FUCONATE-HYDRATASE-RXN.c; D-fuconate hydro-lyase (2-dehydro-3-deoxy-D-fuconate-forming)
EC numbers: 4.2.1.67 (D-fuconate dehydratase)
Source identifiers: KEGG R03671, Rhea 12949, ModelSEED rxn02608, ModelSEED rxn19369
MetaNetX MNXR197887
